n-TUtca2 (MGI:MGI:4414022)
Organism: Mus musculus
Type: Gene Ontology causal activity model

Annotated activities:
- n-TUtca2 acts causally upstream of or within selenocysteine incorporation [direct assay: PMID 8224449]
- n-TUtca2 acts causally upstream of or within selenocysteine incorporation (occurs in epithelial cell of prostate) [mutant phenotype: PMID 24447801]
- n-TUtca2 has triplet codon-amino acid adaptor activity [direct assay: PMID 7565585]
Other statements:
- n-TUtca2 has no recorded location [no data found: GO_REF:0000015]